MNXR166894: reaction in the MetaNetX namespace

Reaction: beta-D-mannose (MNXM731842) + an inositol-1-phosphophytoceramide (MNXM742242) = a mannosylinositol-1-phosphophytoceramide (MNXM742245) + H2O (WATER)
Mass and charge balanced.
Compounds:
- beta-D-mannose (MNXM731842; chebi:28563), C6H12O6, charge 0, SMILES OC[C@H]1O[C@@H](O)[C@@H](O)[C@@H](O)[C@@H]1O
- an inositol-1-phosphophytoceramide (MNXM742242; chebi:139053), C11H19NO12P*2, charge -1, SMILES [*]C(=O)N[C@@H](COP(=O)([O-])O[C@@H]1[C@H](O)[C@H](O)[C@@H](O)[C@H](O)[C@H]1O)[C@H](O)[C@@H]([*])O
- a mannosylinositol-1-phosphophytoceramide (MNXM742245; chebi:139066), C17H29NO17P*2, charge -1, SMILES [*]C(=O)N[C@@H](COP(=O)([O-])O[C@@H]1[C@H](O)[C@H](O)[C@@H](O)[C@H](O)[C@H]1OC1O[C@H](CO)[C@@H](O)[C@H](O)[C@@H]1O)[C@H](O)[C@@H]([*])O
- H2O (WATER; mnx:WATER), H2O, charge 0, SMILES [H]O[H]

The same reaction in each source database:
- Rhea 33575: an inositol-1-phosphophytoceramide + beta-D-mannose = a mannosylinositol-1-phosphophytoceramide + H2O
